Nosema infection causes abnormal role change that leads to colony loss/failure
Adverse outcome pathway 184, AOP-Wiki. Short name: Nosema to role change to colony loss/failure

Events in order:
1. Key event: Abnormal, Role change within caste [population level]
2. Key event: Weakened, Colony [population level]
3. Adverse outcome: Death/Failure, Colony [population level]

Causal links:
- Abnormal, Role change within caste leads to Weakened, Colony (adjacent)
- Weakened, Colony leads to Death/Failure, Colony (adjacent)